A biochemical reaction

Equation:
LysW-gamma-L-lysine + H2O <=> L-Lysine + alpha-Aminoadipate carrier protein LysW

Compounds:
* H2O (C00001, H2O)
* L-Lysine (C00047, C6H14N2O2)
* alpha-Aminoadipate carrier protein LysW (C19885, C5H8NO4R)
* LysW-gamma-L-lysine (C19889, C11H20N3O5R)

Substrate-product pairs:
* L-Lysine / LysW-gamma-L-lysine (RC00064)
* alpha-Aminoadipate carrier protein LysW / LysW-gamma-L-lysine (RC00090)

Pathways:
* Lysine biosynthesis (map00300)
* Metabolic pathways (map01100)
* 2-Oxocarboxylic acid metabolism (map01210)
* Biosynthesis of amino acids (map01230)

Modules:
* Lysine biosynthesis, mediated by LysW, 2-aminoadipate => lysine (M00031)

This reaction is LysW-gamma-L-lysine amidohydrolase.
KEGG reaction R09779

Enzymes:
* [amino group carrier protein]-lysine hydrolase (EC 3.5.1.130)

Orthologs:
* [amino group carrier protein]-lysine/ornithine hydrolase (lysK, argE, K05831)

Cross-references:
* RHEA: 48687
